Organism: Rattus norvegicus
Source: CORUM
Purification: two hybrid; cosedimentation
Reference: PMID 12509430

Subunits (2):
- Gnai1 (G protein subunit alpha i1): Guanine nucleotide-binding protein G
- Ric8a (RIC8 guanine nucleotide exchange factor A): Synembryn-A

Complex: Ric-8A G(i) alpha-1 subunit complex
Functions: guanyl-nucleotide exchange factor activity
